3,7,4'-trimethylquercetin 2'-O-beta-D-glucoside (cpd35029) in ModelSEED biochemistry

formula C24H26O13, charge 0, mass 522.462; SMILES COc1cc(O)c2c(=O)c(OC)c(-c3ccc(OC)c(O)c3O[C@@H]3O[C@H](CO)[C@@H](O)[C@H](O)[C@H]3O)oc2c1; InChIKey CYANQHOGPUFIAL-ZWOIFGKBSA-N

MetaCyc CPD-14858

Formed in:
- UDP-glucose + 2'-hydroxy 3,7,4'-trimethylquercetin => UDP + H+ + 3,7,4'-trimethylquercetin 2'-O-beta-D-glucoside (rxn47778)
Consumed in:
- S-Adenosyl-L-methionine + 3,7,4'-trimethylquercetin 2'-O-beta-D-glucoside <=> S-Adenosyl-homocysteine + H+ + 3,7,3',4'-tetramethylquercetin 2'-O-beta-D-glucoside (rxn46137)